(3R)-3-isocyanylbutanoate + holo-[ACP] + ATP = (3R)-3-isocyanylbutanoyl-[ACP] + AMP + diphosphate
Rhea reaction RHEA:74959

Left side:
- (3R)-3-isocyanylbutanoate: CHEBI:193085; formula C5H6NO2, charge -1; SMILES [C-]#[N+][C@H](C)CC(=O)[O-]
- holo-[ACP]: GENERIC:9685; reactive part O-(pantetheine-4'-phosphoryl)-L-serine residue (CHEBI:64479)
- ATP [ATP(4−)]: CHEBI:30616; formula C10H12N5O13P3, charge -4; SMILES Nc1ncnc2c1ncn2[C@@H]1O[C@H](COP(=O)([O-])OP(=O)([O-])OP(=O)([O-])[O-])[C@@H](O)[C@H]1O
Right side:
- (3R)-3-isocyanylbutanoyl-[ACP]: GENERIC:18456; reactive part O-[S-((3R)-3-isocyanoylbutenoyl)pantetheine-4'-phosphoryl]-L-serine residue (CHEBI:194102)
- AMP [adenosine 5'-monophosphate(2−)]: CHEBI:456215; formula C10H12N5O7P, charge -2; SMILES Nc1ncnc2c1ncn2[C@@H]1O[C@H](COP(=O)([O-])[O-])[C@@H](O)[C@H]1O
- diphosphate [diphosphate(3−)]: CHEBI:33019; formula HO7P2, charge -3; SMILES O=P([O-])([O-])OP(=O)([O-])O
Reaction SMILES (left to right): [C-]#[N+][C@H](C)CC(=O)[O-].*N[C@@H](COP(=O)([O-])OCC(C)(C)[C@@H](O)C(=O)NCCC(=O)NCCS)C(*)=O.NC1=NC=NC2=C1N=CN2[C@@H]1O[C@H](COP(=O)([O-])OP(=O)([O-])OP(=O)([O-])[O-])[C@@H](O)[C@H]1O>>*N[C@@H](COP(=O)([O-])OCC(C)(C)[C@@H](O)C(=O)NCCC(=O)NCCSC(=O)C[C@@H](C)[N+]#[C-])C(*)=O.NC1=NC=NC2=C1N=CN2[C@@H]1O[C@H](COP(=O)([O-])[O-])[C@@H](O)[C@H]1O.O=P([O-])([O-])OP(=O)([O-])O
Status: approved, chemically balanced.
Cross-references: MetaCyc RXN-22664
Comment: Multi-step reaction: RHEA:74979 and RHEA:74983
Specific form of: a (3R)-3-isocyanyl-fatty acid + holo-[ACP] + ATP = a (3R)-3-isocyanyl-fatty acyl-[ACP] + AMP + diphosphate (RHEA:74955)

Enzymes curated in Swiss-Prot (1 proteins, 1 organisms):
- Streptomyces coeruleorubidus: scoC, Fatty acid--[acyl-carrier-protein] ligase ScoC (P0DX14; physiological direction left-to-right; experimental; PMID:29906336)

Literature: PMID:29906336
